Organism: Vibrio cholerae O1 biovar eltor str. N16961
Source: RegPrecise 3
Regulator type: Transcription factor
Regulation mode: repressor
Size: 19 genes in 15 operons
Method: comparative genomics reconstruction; positions are relative to the first gene's start codon

Regulated operons:
- fhs. Site: GCGCAAACGTTTTCCT at -47 (score 5.5). Genes: fhs (VCA0614): Formate--tetrahydrofolate ligase (EC 6.3.4.3).
- guaA. Site: GCGTAAACGTTTGCTT at -106 (score 5.7). Genes: guaA (VC0768): GMP synthase (EC 6.3.5.2).
- purC. Site: AAGCAAACGTTTGCTT at -10 (score 6.2). Genes: purC (VC1190): Phosphoribosylaminoimidazole-succinocarboxamide synthase (EC 6.3.2.6).
- purE-purK. Site: AAGCAAACGTTTGCTT at -89 (score 6.2). Genes: purE (VC0052): Phosphoribosylaminoimidazole carboxylase catalytic subunit (EC 4.1.1.21); purK (VC0051): Phosphoribosylaminoimidazole carboxylase ATPase subunit (EC 4.1.1.21).
- purM-purN. Site: ACGCAAACGTTTTCCT at -79 (score 5.7). Genes: purM (VC2226): Phosphoribosylformylglycinamidine cyclo-ligase (EC 6.3.3.1); purN (VC2227): Phosphoribosylglycinamide formyltransferase (EC 2.1.2.2).
- xanP. Sites: AAGCAAACGTTTGCTT at -273 (score 6.2); GCGCAAACGTTTACCT at -216 (score 5.2). Genes: xanP (VC2712): Xanthine permease.
- gsk. Site: GTGCAAACGTTTGCTT at -93 (score 5.5). Genes: gsk (VC1129): Inosine-guanosine kinase (EC 2.7.1.73).
- ushA. Site: AGTCAAACGTTTGCCT at -262 (score 5.3). Genes: ushA (VC2174): UDP-sugar hydrolase (EC 3.6.1.45); 5'-nucleotidase (EC 3.1.3.5).
- purH-purD. Site: TGCCAAACGATTGCGC at -187 (score 4.2). Genes: purH (VC0276): IMP cyclohydrolase (EC 3.5.4.10) / Phosphoribosylaminoimidazolecarboxamide formyltransferase (EC 2.1.2.3); purD (VC0275): Phosphoribosylamine--glycine ligase (EC 6.3.4.13).
- purL. Site: ACGCAAACGGTTGCTT at -170 (score 5.9). Genes: purL (VC0869): Phosphoribosylformylglycinamidine synthase, synthetase subunit (EC 6.3.5.3) / Phosphoribosylformylglycinamidine synthase, glutamine amidotransferase subunit (EC 6.3.5.3).
- purT. Site: AAGCAAACGTTTTCTT at -80 (score 5.9). Genes: purT (VC1228): Phosphoribosylglycinamide formyltransferase 2 (EC 2.1.2.-).
- upp. Site: AGGAAAACGTTTGCGT at -103 (score 5.9). Genes: upp (VC2225): Uracil phosphoribosyltransferase (EC 2.4.2.9).
- folD. Site: AAGCAAACGTTTGCCT at -10 (score 6). Genes: folD (VC1942): Methylenetetrahydrofolate dehydrogenase (NADP+) (EC 1.5.1.5) / Methenyltetrahydrofolate cyclohydrolase (EC 3.5.4.9).
- cvpA-purF. Site: AAGAAAACGTTTGCGT at -64 (score 6). Genes: cvpA (VC1003): Colicin V production protein; purF (VC1004): Amidophosphoribosyltransferase (EC 2.4.2.14).
- glyA. Site: ACGAAAACGTTTGCGT at -71 (score 6.1). Genes: glyA (VC0941): Serine hydroxymethyltransferase (EC 2.1.2.1).

Regulon: PurR regulon
Biological process: Purine metabolism
Effector: Hypoxanthine; Guanine
Regulator family: LacI
Regulator locus tag: VC1721
Regulog: PurR - Vibrionales
